Relations of Homo sapiens ABITRAMP1 in Comparative Toxicogenomics Database, through Pathway Commons

ABITRAMP1 is affected by cadmium dichloride [PMID 26472689].